Curated chemical-gene interactions, Comparative Toxicogenomics Database
Organism: Callithrix jacchus

The compound results in decreased expression of mRNA:
- PDYN (PMID 12373562)

The compound results in increased expression of mRNA:
- PENK (PMID 12373562)

Interactions in context:
- Levodopa inhibits the reaction [the compound results in decreased expression of PDYN mRNA] (PMID 12373562)
- Levodopa promotes the reaction [the compound results in increased expression of PENK mRNA] (PMID 12373562)

Compound: Oxidopamine (MeSH D016627)
